Curated chemical-gene interactions, Comparative Toxicogenomics Database
Organism: Rattus norvegicus

Effects on cell and tissue processes:
- the compound affects regulation of membrane potential, in Brain, Neurons (PMID 2850064)
- Naloxone inhibits the reaction [the compound affects regulation of membrane potential], in Brain, Neurons (PMID 2850064)

Compound: Enkephalin, Methionine (MeSH D004744)
